Relations of Homo sapiens PGAP2 in Comparative Toxicogenomics Database, through Pathway Commons

PGAP2 is affected by Arsenic [PMID 25304211]; Delta(9)-tetrahydrocannabinol [PMID 29691375]; N(alpha)-methyl-L-tryptophan [PMID 31054353]; Selenium [PMID 19244175]; Vitamin E [PMID 19244175]; acrylamide [PMID 28959563, 32763439]; all-trans-retinoic acid [PMID 16249480]; bilirubin IXalpha [PMID 20196124]; bisphenol A [PMID 25181051, 29275510, 33221593]; caffeine [PMID 35688186]; cisplatin [PMID 27392435]; copper(II) sulfate [PMID 19549813]; disodium selenite [PMID 24383545]; doxorubicin [PMID 29803840]; silicon dioxide [PMID 23221170, 25351596]; sunitinib [PMID 31533062]; temozolomide [PMID 31758290]; thimerosal [PMID 27188386]; zinc sulfate [PMID 12756304].